# obr-4, Protein OBR-4 (Caenorhabditis elegans)

Lipid-related gene in the LIPID MAPS Proteome Database (LMP008092). Gene ID 172253. UniProt O01686, Q8I7N6.

Synonyms: CELE_C32F10.1
Similarity: Belongs to the OSBP family.
Similarity: Contains 1 PH domain.
GO function: calmodulin binding (IPI)
GO process: lipid transport (IEA)
Domains: Oxysterol-binding protein; Oxysterol-binding protein, conserved site; Pleckstrin homology domain; Pleckstrin homology-like domain